Fatty acid biosynthesis (hexadecanoic acid in Acinetobacter baumannii ATCC 19606 = CIP 70.34 = JCM 6841
Subsystem of Curated model of A. baumannii ATCC 19606 (BioModels MODEL2406250008), a genome-scale metabolic model of Acinetobacter baumannii ATCC 19606 = CIP 70.34 = JCM 6841. It holds 1 reaction and 8 genes.

reaction | equation | compartment | EC | gene rule | PMID
synthesis of hexadecanoyl-[acyl-carrier protein] | Acetyl-[acyl-carrier protein] + 7 Malonyl-[acyl-carrier protein] + 14 NADPH → 14 NADP+ + Hexadecanoyl-[acp] + 7 CO2 + 7 Acyl-carrier protein | cytoplasm | 1.1.1.100, 1.3.1.9, 2.3.1.41, 2.3.1.180, 4.2.1.- | PROKKA_03462 and PROKKA_00604 and (PROKKA_03267 or PROKKA_02588 or PROKKA_02772 or PROKKA_00377) and PROKKA_00091 and PROKKA_02657 | -